# Zonisamide Drug Metabolism Action Pathway (SMP0143342, PW145010)

Organism: Homo sapiens
Category: Metabolite Pathway / Drug Action

## Compounds and other labels in the diagram
Zonisamide